Target: C-type lectin domain family 4 member E
Class: protein
Family: C-type lectin-like receptors (CLRs)
Genes: human CLEC4E; mouse Clec4e; rat Clec4e

Ligands:
- GlcC14C18 (agonist; pEC50 10.0; human; PMID 28223515)